Organism: Mus musculus

Receptors in cell-cell communication lists:
1. Sema4d (Semaphorin-4D): listed by Baccin 2020, OmniPath ligrecextra; most lists have ligand and receptor the other way round; membrane ligand; curators' verdict: not expressed; PMID 20877282, 10520995, 29981480, 11937491

Ligand: Plxnb1
Protein name: Plexin-B1